AR-ESR1 complex
Homo sapiens, CORUM

In mammalian two-hybrid experiments, estradiol and the androgen receptor (AR) agonist metribolone increased interaction between AR and the estrogen receptor alpha (ESR1). When ESR1 is co-transfected with AR, a 35% decrease in glucocorticoid hormone activity was seen in the presence of both steroids compared to the cells treated with metribolone alone. When AR is co-transfected with ESR1, a 74% decrease in estrogen hormone activity was seen in the presence of both steroids compared to the cells treated with estrogen alone.

Synonyms: CV-1 cells
Functions: nucleus; regulation of DNA-templated transcription; response to testosterone; response to estrogen; cellular response to steroid hormone stimulus
Drugs: Using gene expression experiments in CV-1 cells, it was shown that using androgen response elements (the non-FDA approved drug) Metribolone (R1881) increases the activity of the AR-ESR1 complex (PMID: 11000528). Using androgen response elements, estrogen increases the activity of the AR-ESR1 complex. However, in the presence of both hormones, co-expression of ESR1 with AR decreased AR transactivation by 35%; co-expression of AR with ESR1 decreased ESR1 transactivation by 74%.
Purification: two hybrid
Reference: PMID 11000528

Subunits (2):
- AR (androgen receptor): Androgen receptor
- ESR1 (estrogen receptor 1): Estrogen receptor
